Network: Ca2+/TRPC3 signaling pathway
KEGG network element N01741, Homo sapiens
Type: Reference

Definition
Ca2+(cyto) -> PKC -| TRPC3 -> Ca2+(cyto)

Steps
1) Ca2+(cyto) (Calcium cation) activates PKC (PRKCA, PRKCB, PRKCG).
2) PKC inhibits TRPC3.
3) TRPC3 leads to Ca2+(cyto).

Metabolites
- Calcium cation (C00076)

Genes
- PRKCA; protein kinase C alpha (GeneID 5578)
- PRKCB; protein kinase C beta (GeneID 5579)
- PRKCG; protein kinase C gamma (GeneID 5582)
- TRPC3; transient receptor potential cation channel subfamily C member 3 (GeneID 7222)

Network maps
- Calcium signaling (nt06528)

Pathways
- Calcium signaling pathway (hsa04020)

References
- Kano M and Watanabe T. Type-1 metabotropic glutamate receptor signaling in cerebellar Purkinje cells in health and disease. F1000Res 6:416 (2017) doi:10.12688/f1000research.10485.1
- Becker EB. The Moonwalker mouse: new insights into TRPC3 function, cerebellar development, and ataxia. Cerebellum 13:628-36 (2014) doi:10.1007/s12311-014-0564-5
- Venkatachalam K et al. Regulation of canonical transient receptor potential (TRPC) channel function by diacylglycerol and protein kinase C. J Biol Chem 278:29031-40 (2003) doi:10.1074/jbc.M302751200
- Trebak M et al. Negative regulation of TRPC3 channels by protein kinase C-mediated phosphorylation of serine 712. Mol Pharmacol 67:558-63 (2005) doi:10.1124/mol.104.007252
